Caption: miRNAs and regulation of bone formation pathways. miR: microRNA; ALP: alkaline phosphatase; WNT PT: Wnt/β-catenin pathway; NOTCH PT: Notch signaling pathway; SATB2: special AT-rich sequence binding protein 2.
Paper: Physical Activity and Post-Transcriptional Regulation of Aging Decay: Modulation of Pathways in Postmenopausal Osteoporosis. Federica Vita, et al. Medicina (Kaunas). 2022 Jun;58(6):767. PMC9228623, F3
Pathway figure: Physical Activity and Post-Transcriptional Regulation of Aging Decay: Modulation of Pathways in Postmenopausal Osteoporosis
